Relations of Homo sapiens LINC02516 in Comparative Toxicogenomics Database, through Pathway Commons

LINC02516 is affected by aflatoxin B1 [PMID 30157460]; benzo[e]pyrene [PMID 30157460]; methapyrilene [PMID 30157460].